SPS22 (SGD:S000000553)
GO-CAM causal activity model. Organism: Saccharomyces cerevisiae S288C.

Annotated activities:
- SPS22 acts in ascospore wall assembly [PMID 15590821]
- SPS22 has no recorded molecular function [GO_REF:0000015]
Other statements:
- SPS22 (located in cytosol) [PMID 26928762]